# Myeloid differentiation primary response protein MyD88 (gene MYD88, UniProt P22366, HMDBP13842)

Organism: Mus musculus
Specific function: Adapter protein involved in the Toll-like receptor and IL-1 receptor signaling pathway in the innate immune response (PubMed:9697844). Acts via IRAK1, IRAK2, IRF7 and TRAF6, leading to NF-kappa-B activation, cytokine secretion and the inflammatory response (PubMed:9575168, PubMed:9697844). Increases IL-8 transcription. Involved in IL-18-mediated signaling pathway (PubMed:9697844). Activates IRF1 resulting in its rapid migration into the nucleus to mediate an efficient induction of IFN-beta, NOS2/INOS, and IL12A genes (PubMed:17018642). Upon TLR8 activation by GU-rich single-stranded RNA (GU-rich RNA) derived from viruses, induces IL1B release through NLRP3 inflammasome activation (By similarity). MyD88-mediated signaling in intestinal epithelial cells is crucial for maintenance of gut homeostasis and controls the expression of the antimicrobial lectin REG3G in the small intestine (PubMed:17635956, PubMed:21998396). Mediates leukocyte recruitment at the inflammatory site (PubMed:18941239).Defective in its ability to induce IRAK phosphorylation and NF-kappa-B activation and can function as a negative regulator of activation by IL-1 or lipopolysaccharide (LPS).
Domains: Death (PF00531), TIR (PF01582)

## Associated metabolites
Lipopolysaccharide

## Pathways
African trypanosomiasis (map05143); Chagas disease (map05142); Coronavirus disease - COVID-19 (map05171); Epstein-Barr virus infection (map05169); Hepatitis B (map05161); Herpes simplex virus 1 infection (map05168); Human immunodeficiency virus 1 infection (map05170); Influenza A (map05164); Legionellosis (map05134); Leishmaniasis (map05140); Lipid and atherosclerosis (map05417); Malaria (map05144); MAPK signaling pathway (map04010); Measles (map05162); NF-kappa B signaling pathway (map04064); NOD-like receptor signaling pathway (map04621); PD-L1 expression and PD-1 checkpoint pathway in cancer (map05235); Pertussis (map05133); Salmonella infection (map05132); Toll-like receptor signaling pathway (map04620); Toxoplasmosis (map05145); Tuberculosis (map05152); Yersinia infection (map05135)

## Gene Ontology
Biological process: phagocytosis; positive regulation of interleukin-8 production; positive regulation of interleukin-6 production; positive regulation of cytokine production involved in inflammatory response; cellular response to oxidised low-density lipoprotein particle stimulus; positive regulation of chemokine production; positive regulation of tumor necrosis factor production; defense response to protozoan; immunoglobulin mediated immune response; type I interferon-mediated signaling pathway; transmembrane receptor protein serine/threonine kinase signaling pathway; cellular response to mechanical stimulus; defense response to Gram-positive bacterium; lipopolysaccharide-mediated signaling pathway; defense response to bacterium; positive regulation of smooth muscle cell proliferation; leukocyte activation involved in inflammatory response; response to peptidoglycan; regulation of neutrophil migration; regulation of interleukin-6 production; regulation of chemokine (C-X-C motif) ligand 2 production; regulation of chemokine (C-X-C motif) ligand 1 production; positive regulation of lymphocyte proliferation; positive regulation of interleukin-23 production; neutrophil-mediated killing of bacterium; interleukin-1-mediated signaling pathway; induced systemic resistance; neutrophil activation involved in immune response; positive regulation of interleukin-17 production; regulation of tumor necrosis factor production; establishment of endothelial intestinal barrier; 3'-UTR-mediated mRNA stabilization; response to molecule of fungal origin; response to lipopolysaccharide; inflammatory response; regulation of inflammatory response; regulation of cell proliferation; cellular response to lipopolysaccharide; positive regulation of gene expression; apoptotic process; cell surface receptor signaling pathway; innate immune response; positive regulation of I-kappaB kinase/NF-kappaB cascade; regulation of gene expression; immune response; positive regulation of NF-kappaB transcription factor activity; Toll signaling pathway; response to interleukin-1; response to virus; MyD88-dependent toll-like receptor signaling pathway; positive regulation of JNK cascade; positive regulation of type I interferon production; cytokine-mediated signaling pathway; JNK cascade
Cellular component: postsynaptic density; cytosol; plasma membrane; cytoplasm; nucleus; protein-containing complex
Molecular function: TIR domain binding; Toll binding; receptor binding; protein self-association; identical protein binding; Toll-like receptor binding; interleukin-1 receptor binding

## References
PMID 15489334, PMID 21183079, PMID 9013863, PMID 9344657, PMID 2374694, PMID 9575168, PMID 9697844, PMID 11909531, PMID 17018642, PMID 17635956, PMID 18941239, PMID 21998396, PMID 22187460, PMID 29395066